# ribosome-binding factor A (rbfA, PA4743)

Organism: Pseudomonas aeruginosa PAO1
Location: Cytoplasmic
General function: maturation of SSU-rRNA, response to cold, rRNA processing
Specific function: ribosomal small subunit binding

## Gene Ontology
Function: ribosomal small subunit binding
Process: maturation of SSU-rRNA; response to cold; rRNA processing